3'-Hydroxyloligoribonucleotide
KEGG compound C03983

## Properties
Formula: C10H17O10PR2(C5H8O6PR)n

## Cross-references
PubChem: 6700
